isodesacetyluvaricin
Homo sapiens, Comparative Toxicogenomics Database, MeSH C573518

Interactions in context:
- isodesacetyluvaricin inhibits the reaction [EGF protein results in increased expression of PTGS2 mRNA] (PMID 22449077)
- isodesacetyluvaricin inhibits the reaction [EGF protein results in increased expression of PTGS2 protein] (PMID 22449077)
